MNXR165295: sucrose-4-isovalerate-3-isobutanoyltransferase

Reaction: 2-methylpropanoyl-CoA (MNXM1104531) + 4-(3-methylbutanoyl)sucrose (MNXM683063) = 3-isobutanoyl-4-(3-methylbutanoyl)sucrose (MNXM683056) + CoA (MNXM727276)
Mass and charge balanced.
Compounds:
- 2-methylpropanoyl-CoA (MNXM1104531; chebi:57338), C25H38N7O17P3S, charge -4, SMILES CC(C)C(=O)SCCNC(=O)CCNC(=O)[C@H](O)C(C)(C)COP(=O)([O-])OP(=O)([O-])OC[C@H]1O[C@@H](N2C=NC3=C2N=CN=C3N)[C@H](O)[C@@H]1OP(=O)([O-])[O-]
- 4-(3-methylbutanoyl)sucrose (MNXM683063; metacycM:CPD-19018), C17H30O12, charge 0, SMILES CC(C)CC(=O)O[C@H]1[C@H](O)[C@@H](O)[C@@H](O[C@]2(CO)O[C@H](CO)[C@@H](O)[C@@H]2O)O[C@@H]1CO
- 3-isobutanoyl-4-(3-methylbutanoyl)sucrose (MNXM683056; metacycM:CPD-19023), C21H36O13, charge 0, SMILES CC(C)CC(=O)O[C@H]1[C@H](OC(=O)C(C)C)[C@@H](O)[C@@H](O[C@]2(CO)O[C@H](CO)[C@@H](O)[C@@H]2O)O[C@@H]1CO
- CoA (MNXM727276; chebi:57287), C21H32N7O16P3S, charge -4, SMILES CC(C)(COP(=O)([O-])OP(=O)([O-])OC[C@H]1O[C@@H](N2C=NC3=C2N=CN=C3N)[C@H](O)[C@@H]1OP(=O)([O-])[O-])[C@@H](O)C(=O)NCCC(=O)NCCS
EC numbers: 2.3.1

The same reaction in each source database:
- MetaCyc RXN18C3-29 (sucrose-4-isovalerate-3-isobutanoyltransferase): 4-(3-methylbutanoyl)sucrose + isobutanoyl-CoA => 3-isobutanoyl-4-(3-methylbutanoyl)sucrose + coenzyme A
